AraR regulon
Paenibacillus sp. JDR-2, RegPrecise 3

Biological process: Arabinose utilization
Effector: Arabinose
Regulator family: GntR/Others
Regulator locus tag: Pjdr2_4208
Regulog: AraR - Bacillales
Regulator type: Transcription factor
Regulation mode: repressor
Size: 4 genes in 3 operons
Method: comparative genomics reconstruction; positions are relative to the first gene's start codon

Regulated operons:
Operon araD
  Site: AAACATGTACGTACAAGTGT at -62 (score 5.3)
  araD (Pjdr2_4207): L-ribulose-5-phosphate 4-epimerase (EC 5.1.3.4)
Operon araA
  Site: TAAGTTGTACGTACAACTTA at -83 (score 5.6)
  araA (Pjdr2_2502): L-arabinose isomerase (EC 5.3.1.4)
Operon araK-araR
  Site: TCACATGTACATACAAGTTA at -100 (score 4.8)
  araK (Pjdr2_4209): Ribulokinase (EC 2.7.1.16)
  araR (Pjdr2_4208): Transcriptional repressor of arabinoside utilization, GntR family
